MNXR100288: Glutamate racemase

Reaction: D-glutamate (MNXM331) = L-glutamate (MNXM741173)
Mass and charge balanced.
EC numbers: 5.1.1.3 (glutamate racemase)

The same reaction in each source database:
- BiGG GLUR (Glutamate racemase): L-Glutamate = D-Glutamate
- KEGG R00260 (glutamate racemase): L-Glutamate <=> D-Glutamate
- MetaCyc GLUTRACE-RXN: L-glutamate <=> D-glutamate
- Rhea 12813: L-glutamate = D-glutamate
- SABIO-RK 765: L-Glutamate = D-Glutamate
- ModelSEED rxn00193 (glutamate racemase; L-Glutamate racemase; R00260; glutamateracemase): L-Glutamate = D-Glutamate
- VMH GLUR: D-Glutamate => L-glutamate
